Flavaprenin (cpd18006) in ModelSEED biochemistry

formula C20H20O5, charge 0; SMILES CC(C)=CCc1c(O)cc(O)c2c1O[C@H](c1ccc(O)cc1)CC2=O; InChIKey LPEPZZAVFJPLNZ-SFHVURJKSA-N

Synonyms: (-)-(2S)-5,7-dihydroxy-2-(4-hydroxyphenyl)-8-(3-methylbut-2-en-1-yl)chroman-4-one; (-)-(2S)-5,7-dihydroxy-2-(4-hydroxyphenyl)-8-(3-methylbut-2-enyl)chroman-4-one; (-)-(2S)-8-dimethylallylnaringenin; (-)-(2S)-8-prenylnaringenin; (2S)-5,7-dihydroxy-2-(4-hydroxyphenyl)-8-(3-methylbut-2-en-1-yl)-2,3-dihydro-4H-chromen-4-one; (S)-8-dimethylallylnaringenin; 8-Prenylnaringenin; 8-dimethylallylnaringenin

KEGG C18023; MetaCyc CPD-9440; ChEBI 50207

Formed in:
- DMAPP + Naringenin => PPi + Flavaprenin (rxn14264, EC 2.5.1.70)
Consumed in:
- NADPH + O2 + H+ + Flavaprenin => H2O + NADP + Leachianone G (rxn14186, EC 1.14.13.103)
- O2 + H+ + Flavaprenin + NADH-P-OR-NOP <=> H2O + Leachianone G + NAD-P-OR-NOP (rxn17068, EC 1.14.13.103)
- NADH + O2 + H+ + Flavaprenin => H2O + NAD + Leachianone G (rxn35615, EC 1.14.13.103)
- O2 + Flavaprenin + Reduced flavin <=> H2O + H+ + Flavin + Leachianone G (rxn48374, EC 1.14.14.142)
- O2 + Flavaprenin + reduced [NADPH--hemoprotein reductase] <=> H2O + H+ + Leachianone G + oxidized [NADPH--hemoprotein reductase] (rxn48706)